Pathway figure: Exploring diversity: a review of animal models for investigating variations in sex characteristics
Paper: Exploring diversity: a review of animal models for investigating variations in sex characteristics. Gabriela de Faria Oliveira, et al. Front Pediatr. 2025 Nov 21;13(NA). PMC12678262, F1
Text mining of the figure suggests these Homo sapiens genes: DHCR7, STAR, CYP21A2, HSD3B1
Text mining of the figure suggests these Mus musculus genes: Dhcr7, Star, Hsd3b1

Caption: Steroid synthesis pathway highlight regulatory enzymes common in CAH
